Pathway figure: Differentially expressed genes involved in cell cycle pathway
Paper: S-Adenosylmethionine Affects Cell Cycle Pathways and Suppresses Proliferation in Liver Cells. Lu Yan, et al. J Cancer. 2019;10(18):4368-4379. PMC6691693, Figure 2
Candidate Homo sapiens genes, from OCR of the figure and alias matching: SMC3, SMAD4, MDM2, SKP2, CDC20, BUB1, BUB3, PCNA, CDC25A, CDK6, CDK4, CDK2, CDK7, CDH1, CDC45, MYT1, E2F1, E2F4, DBF4, ORC2, ORC6, ORC3, CDC7

Caption: Differentially expressed genes involved in cell cycle pathway. There were 13 genes differentially expressed involved in the cell cycle pathway. Except TGFB1 (marked green) was downregulated, the expression of others (marked red) were accelerated.
